Pathway figure: Naturally occurring flavonoid nobiletin reverses methotrexate resistance via inhibition of P-glycoprotein synthesis
Paper: The naturally occurring flavonoid nobiletin reverses methotrexate resistance via inhibition of P-glycoprotein synthesis. Rui Liu, et al. J Biol Chem. 2022 Apr;298(4):101756. PMC8943250, F7

Caption: The mechanism through which NOB reverses MTX-induced RA resistance. Nobiletin downregulated the AKT/HIF-1α signaling pathway, thereby maintaining the drug efflux caused by the activation of P-gp. In addition, NOB significantly inhibits glycolysis and metabolic activity of CIA-FLS/MTX cells for energy and nutrition supply, thereby increasing the efficacy in response to MTX in RA. AKT, protein kinase B; CIA, collagen II-induced arthritis; HIF1-α, hypoxia-inducible factor-1 α; MTX, methotrexate; NOB, nobiletin; P-gp, P-glycoprotein; RA, rheumatoid arthritis.
